Target: SMC3
Organism: Homo sapiens
Identifier: Q9UQE7
Protein name: Structural maintenance of chromosomes protein 3

Regulation collected from pathway and interaction resources:
1. ATM (Serine-protein kinase ATM) activates SMC3 [ACSN, HPRD, NetworKIN, PhosphoSite, REACH, SIGNOR, SPIKE, Sparser, iPTMnet, phosphoELM; PMID 11877377, 12607003, 15459660, 15964794, 16163361, 17303408, 23847781, 17570479, 20501661, 18442975, 19906707, 22369641, 30487431, 17525332]
2. ATR (Serine/threonine-protein kinase ATR) acts on SMC3 [ACSN, SPIKE; PMID 11877377, 15459660, 15798197, 17102137, 17116885, 17296725, 17384638, 17582221, 18677104, 19282663, 19622404, 19793801, 17478428]
3. ESPL1 (Separin) activates (majority of sources) or inhibits SMC3 [ACSN, Wang; PMID 12297314, 17604273, 19342897, 19758559, 20144767]
4. CDCA5 (Sororin) activates SMC3 [HINT, SPIKE, Wang; PMID 15837422, 17349791, 21111234, 26496610]
5. CSNK2A1 (Casein kinase II subunit alpha) acts on SMC3 [HPRD, PhosphoSite, SIGNOR, iPTMnet, phosphoELM; PMID 18442975]
6. CSNK2A1+CSNK2B complex activates SMC3 [SPIKE; PMID 18442975]
7. CSNK2A2 (Casein kinase II subunit alpha') acts on SMC3 [HPRD, PhosphoSite, SIGNOR, iPTMnet, phosphoELM; PMID 18442975]
8. ESCO1 (N-acetyltransferase ESCO1) activates SMC3 [KEGG-MEDICUS, SPIKE; PMID 18614053]
9. NEK6 (Serine/threonine-protein kinase Nek6) activates SMC3 [PhosphoNetworks, SPIKE, Wang; PMID 17353931]
10. Signalling regulators without a cited paper, each activates SMC3: CEBPZ, DDIT3 [KEGG]; PLK1, PRKACA, PRKCA [Wang]; TGFBR2 [PhosphoNetworks, Wang]
11. Signalling regulators without a cited paper, each inhibits SMC3: EPHB2, MCL1 [KEGG]; NFKB1 [Wang]
12. Signalling regulators without a cited paper, each activates (majority of sources) or inhibits SMC3: MAPK1 [KEGG, Wang]
13. CTNNB1 (Catenin beta-1) induces transcription of SMC3 [Pavlidis2021, TFactS; PMID 12651860]
14. TCF7L2 (Transcription factor 7-like 2) induces transcription of SMC3 [NTNU.Curated, TFactS; PMID 12651860]
15. hsa-miR-4720-3p targets the mRNA of SMC3 [miRTarBase; PMID 32314520]
16. Phosphorylation at Ser1067 by CSNK2A2 [HPRD, PhosphoSite, SIGNOR, phosphoELM; PMID 18442975]; CSNK2A1 [HPRD, PhosphoSite, SIGNOR, phosphoELM; PMID 18442975]
17. Phosphorylation at Ser1083 by ATM [HPRD, PhosphoSite, REACH, SIGNOR, Sparser, phosphoELM; PMID 18442975, 19906707, 22369641, 30487431]
18. Binding partners, no direction known: APC [SPIKE; PMID 20936779]; BECN1 [SPIKE; PMID 20562859]; FEZ1 [HPRD, Lit-BM-17; PMID 16484223]; FOS [KEGG]; FOXO3 [KEGG]; FOXO6 [KEGG]; JUN [KEGG]; KIFAP3 [HPRD, Lit-BM-17, SPIKE; PMID 9506951, 16713569]; MCMBP [HINT, InnateDB, IntAct; PMID 22540012, 24299456]; NRBF2 [SPIKE; PMID 20562859]; PDS5A [BioGRID, HINT, IntAct; PMID 19906707, 15855230, 17113138, 17349791]; PDS5B [HINT, IntAct; PMID 15855230, 17113138, 17349791, 22293751]; RAD21 [DIP, HINT, IntAct, SPIKE, Wang; PMID 16802858, 22885700, 15855230, 17112726, 17113138, 17349791, 18235444, 20818333, 26496610, 32409525, 33961781, 35271311, 37536339, 17145710]; SMC1A [HINT, HPRD, IntAct, SPIKE, Wang; PMID 11076961, 17112726, 17113138, 17349791, 18832153, 21111234, 22885700, 23242214, 26496610, 32409525, 35271311, 37536339, 9789013, 30021884, 17145710]; SMC1B [HPRD, Wang; PMID 11564881, 12759374, 15125634]; STAG1 [HINT, IntAct, SPIKE, Wang; PMID 15855230, 17112726, 17113138, 17349791, 17962804, 22885700, 26496610, 29867216, 35271311, 17145710]; STAG2 [HINT, IntAct, SPIKE, Wang; PMID 15737063, 15855230, 17113138, 17349791, 17962804, 18235444, 19629043, 22885700, 26496610, 29263825, 29867216, 35271311, 17145710]; WAPL [HINT, SPIKE; PMID 17112726, 17113138, 17349791, 26496610, 17145710]

Intercellular roles and location: intracellular